APTX-XRCC4-LIG4
Signalling relations curated in SPIKE. Organism: Homo sapiens.
DNA double strand break repairP.M. Clements, C. Breslin, E.D. Deeks, P.J. Byrd, L. Ju, P.Bieganowski, C. Brenner, M.C. Moreira, A.M. Taylor, K.W.Caldecott, The ataxia-oculomotor apraxia 1 gene producthas a role distinct from ATM and interacts with the DNAstrand break repair proteins XRCC1 and XRCC4, DNARepair 3 (2004) 1493?1502.

Complex with members: APTX, LIG4, XRCC4
Interacts with: D-NHEJ [PMID 18757890]